MNXR174026: N-hydroxy-2-aminofluorene-O-acetyltransferase

Reaction: acetyl-CoA + N-Hydroxy-Arylamines = N-Acetoxy-Arylamines + CoA
Mass and charge balanced.
Compounds:
- acetyl-CoA (MNXM1104266; chebi:57288), C23H34N7O17P3S, charge -4, SMILES CC(=O)SCCNC(=O)CCNC(=O)[C@H](O)C(C)(C)COP(=O)([O-])OP(=O)([O-])OC[C@H]1O[C@@H](N2C=NC3=C2N=CN=C3N)[C@H](O)[C@@H]1OP(=O)([O-])[O-]
- N-Hydroxy-Arylamines (MNXM727446; seedM:cpd27597), C6H2NO*5, charge 0, SMILES [*]C1=C([*])C([*])=C(NO)C([*])=C1[*]
- N-Acetoxy-Arylamines (MNXM587359; seedM:cpd27574), C8H4NO2*5, charge 0, SMILES [*]C1=C([*])C([*])=C(NOC(C)=O)C([*])=C1[*]
- CoA (MNXM727276; chebi:57287), C21H32N7O16P3S, charge -4, SMILES CC(C)(COP(=O)([O-])OP(=O)([O-])OC[C@H]1O[C@@H](N2C=NC3=C2N=CN=C3N)[C@H](O)[C@@H]1OP(=O)([O-])[O-])[C@@H](O)C(=O)NCCC(=O)NCCS
EC numbers: 2.3.1.118 (N-hydroxyarylamine O-acetyltransferase)

The same reaction in each source database:
- ModelSEED rxn17451 (N-hydroxy-2-aminofluorene-O-acetyltransferase; 2.3.1.118-RXN.c; N-hydroxyarylamine O-acetyltransferase; acetyl-CoA:N-hydroxyarylamine O-acetyltransferase; arylamine N-acetyltransferase; arylhydroxamate N,O-acetyltransferase): Acetyl-CoA + N-Hydroxy-Arylamines = CoA + N-Acetoxy-Arylamines
